Glycine, serine, alanine, and threonine metabolism in an organism that the file does not name
Subsystem of Published model iAN840m, a genome-scale metabolic model of an organism that the file does not name. It holds 2 reactions and 2 genes.
The model file names no subsystems; reactions are grouped by the subsystem or pathway that their identifiers have in BiGG, VMH, KEGG or MetaCyc, so a group may be only a fragment of its pathway.

reaction | equation | compartment | EC | gene rule | PMID
glycine C acetyltransferase (irreversible) | L 2 Amino 3 oxobutanoate + CoA → Acetyl CoA + Glycine_C2H5NO2 | cytosol | - | kbl | -
Threonine_Aldolase | L Threonine ⇌ Acetaldehyde_C2H4O + Glycine_C2H5NO2 | cytosol | - | ltaA | -